HAGH (Homo sapiens): relations recorded in Comparative Toxicogenomics Database
Pathway Commons computed the links between genes from records about chemicals. Many just mean that two genes share a chemical or a treatment in the cited papers.

HAGH has its state changed by ABCC1 [PMID 12018890, 23052202, 26598702]; AQP9 [PMID 15336539, 16968895, 19100828, 23563754, 25953102, 26598702]; CSF3 [PMID 22940758, 26598702]; SLC2A1 [PMID 17064664, 26598702].
HAGH is affected by Arsenic Trioxide [PMID 26598702]; Delta(9)-tetrahydrocannabinol [PMID 29691375]; O-methyleugenol [PMID 32234424]; Rosiglitazone [PMID 25572481]; Selenium [PMID 19244175]; Vitamin E [PMID 19244175]; acrylamide [PMID 32763439]; aflatoxin B1 [PMID 20106945, 27153756]; aristolochic acid A [PMID 33212167]; benzo[a]pyrene [PMID 20106945, 32234424]; bisphenol A [PMID 34186270]; cadmium dichloride [PMID 24527689]; carmustine [PMID 15980968]; cisplatin [PMID 27392435]; copper(II) sulfate [PMID 19549813]; cyclosporin A [PMID 20106945, 21865292]; diazinon [PMID 22964155]; ivermectin [PMID 32959892]; paracetamol [PMID 25704631, 33387578]; perfluorononanoic acid [PMID 32588087]; silicon dioxide [PMID 19679115, 23221170]; temozolomide [PMID 31758290]; trichostatin A [PMID 28542535]; troglitazone [PMID 11719831, 12572858]; valproic acid [PMID 25979313, 29154799].